Curated chemical-gene interactions, Comparative Toxicogenomics Database
Organism: Macaca fascicularis

Interactions in context:
- [danuglipron results in increased activity of GLP1R protein] which results in increased abundance of the compound (PMID 39395609)
- [Glucagon-Like Peptide-1 Receptor Agonists results in increased activity of GLP1R protein] which results in increased abundance of the compound (PMID 39395609)
- [Liraglutide results in increased activity of GLP1R protein] which results in increased abundance of the compound (PMID 39395609)

Compound: Cyclic AMP (MeSH D000242)
